CXCL16 Promotes Gastric Cancer Tumorigenesis via ADAM10-Dependent CXCL16/CXCR6 Axis and Activates Akt and MAPK Signaling Pathways
CXCL16 Promotes Gastric Cancer Tumorigenesis via ADAM10-Dependent CXCL16/CXCR6 Axis and Activates Akt and MAPK Signaling Pathways. Jing Han, et al. Int J Biol Sci. 2021;17(11):2841-2852. PMC8326113, F6

Schematic diagram representation of the mechanism of CXCL16 promoting tumorigenesis in GC. Cleaved by ADAM10, upregulation of CXCL16 resulted into accumulation of CXCL16 outside the tumor cells. CXCL16 binding to its orphan receptor, CXCR6, activated the CXCL16/CXCR6 axis which led to the tumorigenesis in GC. And during this process Akt and MAPK signaling pathway were activated.

Candidate Homo sapiens genes, from OCR of the figure and alias matching: CXCR6, ADAM10, CXCL16
